1-deoxy-D-xylulose 5-phosphate biosynthesis in Shewanella sp. (strain ANA-3)

Class: Metabolic intermediate biosynthesis

Sub-pathway: 1-deoxy-D-xylulose 5-phosphate from D-glyceraldehyde 3-phosphate and pyruvate
Step 1 of 1: 1-deoxy-D-xylulose-5-phosphate synthase, gene dxs (Shewana3_2901), UniProt A0KZA9, EC 2.2.1.7
  D-glyceraldehyde 3-phosphate + pyruvate + H(+) = 1-deoxy-D-xylulose 5-phosphate + CO2 [RHEA:12605]
  Cofactors: Mg(2+), thiamine diphosphate
  Function: Catalyzes the acyloin condensation reaction between C atoms 2 and 3 of pyruvate and glyceraldehyde 3-phosphate to yield 1-deoxy-D-xylulose-5-phosphate (DXP).
  Evidence for the pathway: by sequence model
